putrescine biosynthesis I

Organism: Escherichia coli K-12 MG1655
Source: EcoCyc 27.1

Identifier: PWY-40
Pathway class: Putrescine Biosynthesis
Part of: superpathway of polyamine biosynthesis I
Linked pathways: putrescine -> spermidine biosynthesis I
Evidence: experimental
References: PMID 5330264

Summary:
General Backround

The polyamines (the most common of which are putrescine, spermidine, and spermine) are a group of positively charged organic polycations that are involved in many biological processes, including binding to nucleic acids, stabilizing membranes, and stimulating several enzymes [PMID 3157043, 4873311, 1409623, 2185470]. While it is clear that polyamines are essential for normal cell growth, we still do not fully understand their specific molecular functions in vivo [PMID 3157043]. Putrescine and spermidine are found in all life forms, and spermine is found mostly in eukaryotes.

Putrescine can be formed either directly from L-ornithine by ornithine decarboxylase (ODC) (see putrescine biosynthesis III) or indirectly from L-arginine by arginine decarboxylase (ADC) (see putrescine biosynthesis I and putrescine biosynthesis II). While the ODC pathway was considered the only mammalian pathway for polyamine biosynthesis, recently the presence of the ADC pathway in mammals has been demonstrated [PMID 11804860, 14738999]. In higher plants, the presence of both pathways has been known for some time [PMID 11537482]. In bacteria, both pathways are common, and are often found side by side in the same organism [PMID 3157043].

There are two flavors of the ADC pathway. In both cases, L-arginine is first converted to agmatine by a biosynthetic arginine decarboxylase. However, in enterobacteria and mycobacteria agmatine is converted directly to putrescine by the enzyme agmatinase (this pathway), while in higher plants, Pseudomonas spp., Aeromonas spp., and lactic bacteria, agmatine is first hydrolyzed by agmatine deiminase into N-carbamoylputrescine and ammonia, and putrescine is formed by removal of the ureido group from N-carbamoylputrescine by the enzyme N-carbamoylputrescine amidohydrolase (see pathway putrescine biosynthesis II).

About This Pathway

This pathway was studied mostly in enterobacteria, but it was also found in the mycobacteria Mycobacterium phlei and Mycobacterium smegmatis [PMID 13192096] and in the Gram-positive bacterium Bacillus subtilis [PMID 9723923]. While Escherichia coli possesses both an ODC and an ADC pathways, in Bacillus subtilis this is the only putrescine biosynthetic pathway. Remarkably, even though spermidine is only synthesized in Bacillus subtilis via putrescine, no intracellular putrescine was found in this organism [PMID 9723923].

It should be mentioned that in some organisms, including Escherichia coli, this pathway can also operate in a catabolic manner [PMID 3897201], catalyzing the degradation of L-arginine through putrescine into succinate (see L-arginine degradation III (arginine decarboxylase/agmatinase pathway)). However, the main catabolic arginine pathway in these bacteria is the succinyltransferase pathway (L-arginine degradation II (AST pathway)). Interestingly, unlike Escherichia coli, wild-type E. coli strains are unable to use L-arginine as a carbon source, even though they can use it as a nitrogen source [PMID 3534538].

Escherichia coli has two forms of the enzyme arginine decarboxylase: a constitutive, biosynthetic form, encoded by the speA gene, and an inducible catabolic form, encoded by the adiA gene. When the catabolic form is not expressed, the pathway operates only in an anabolic manner, catalyzing the biosynthesis of putrescine, which is used by the bacteria either directly or as a precursor for the biosynthesis of other polyamines (see superpathway of polyamine biosynthesis I). However, when the cells are grown in an arginine-rich medium, especially if the medium is acidic and conditions are semi-anaerobic, the catabolic arginine decarboxylase is expressed, and the pathway operates in a catabolic manner, feeding putrescine via 4-aminobutanoate and succinate into the TCA cycle I (prokaryotic) [PMID 3157043].

Steps:
1. H+ + L-arginine => CO2 + agmatine (EC 4.1.1.19; ARGDECARBOX-RXN; location: periplasmic space (sensu Gram-negative Bacteria), cytosol)
   enzyme: arginine decarboxylase, degradative, encoded by adiA (b4117); cofactors: pyridoxal 5'-phosphate; inhibited by L-ornithine (competitive), spermidine (competitive), a ureido compound (competitive), L-lysine (competitive), a guanido compound (competitive); Km L-canavanine 1200 µM, L-arginine 650 µM; evidence: experimental, PMID 4870599. Note: In [PMID 4870599], the enzyme was purified from E. coli B.  2-norpyridoxal-P, omega-methylpyridoxal-P, and 6-methylpyridoxal-P can partially substitute for PLP [PMID 4870599].
   enzyme: arginine decarboxylase, encoded by speA (b2938); cofactors: pyridoxal 5'-phosphate, Mg2+; inhibited by 30S ribosomal subunit protein S20, 50S ribosomal subunit protein L34, α -allenylagmatine, α-monofluoromethylagmatine, α-monofluoromethylarginine, spermidine, α-difluoromethylarginine, putrescine (competitive), α -ethynylagmatine, (E)-α-monofluoromethyldehydroarginine; Km L-arginine 30 µM; evidence: experimental, PMID 4571773, 5330264, 8088419, 7539334, 19603287, 32155745. Note: The enzyme described in [PMID 4571773] was purified from an E. coli strain called UW 44. The enzyme described in [PMID 3297044] was purified from E. coli W.  Putrescine is a competitive inhibitor with respect to both Mg2+ and arginine [PMID 4571773].
2. H2O + agmatine => urea + putrescine (EC 3.5.3.11; AGMATIN-RXN)
   enzyme: agmatinase, encoded by speB (b2937); cofactors: Mn2+; inhibited by Co2+, guanidinium (competitive), Ni2+, L-ornithine (noncompetitive), EGTA, putrescine (competitive), L-arginine (competitive), EDTA; Km agmatine 250 µM, agmatine 1500 µM, agmatine 1100 µM, agmatine 1200 µM; kcat agmatine 131 /s, agmatine 120 /s, agmatine 140 /s; evidence: experimental, PMID 3081491, 5330264, 10329468, 10527864, 15369817, 32057730, 33946272. Note: A new continuous ITC assay for agmatinase activity was developed and yields comparable kinetic values to the colorimetric assay (reported below) [PMID 32057730].

Genes (3): adiA, speA, speB
